# Linear ubiquitin chain assembly complex
Organism: Homo sapiens
Source: HGNC, mainclass

Members (3):
RBCK1, RNF31, SHARPIN